Target: PARP15
Organism: Homo sapiens
Identifier: Q460N3
Protein name: Protein mono-ADP-ribosyltransferase PARP15

Regulation collected from pathway and interaction resources:
1. Binding partners, no direction known: PARP15 [HINT, HPRD; PMID 22823910, 25635049, 30006177, 34145784, 34801828, 35500474, 36598465, 16061477]

Intercellular roles and location: intracellular